# Caly (calcyon neuron-specific vesicular protein)

Organism: Rattus norvegicus
Source: PhosphoSitePlus regulatory sites

Modified sites with a known effect (1):
- S169 phosphorylation: MPAIWGNsYRAGKEE | domain Calcyon | function: molecular association, regulation | process: signaling pathway regulation | protein binding: PSD-95 (induced) | note: inhibits D1DR signaling and surface levels | PMID 22843680

Protein type: Membrane protein, integral
UniProt: P58821
